Familial cold autoinflammatory syndrome
KEGG disease H02159
Also called: Familial cold urticaria
Category: Immune system disease

Familial cold autoinflammatory syndrome (FCAS), also known as familial cold urticaria, is an autosomal dominant inflammatory disease that is characterized by episodes of rash, arthralgia, fever, conjunctivitis, and leukocytosis after generalized exposure to cold.

## Genes
- (FCAS1) NALP3 (NLR family pyrin domain containing 3)
- (FCAS2) NALP12 (NLR family pyrin domain containing 12)
- (FCAS3) PLCG2 (phospholipase C gamma 2)
- (FCAS4) NLRC4 (NLR family CARD domain containing 4)

## Pathways
- NOD-like receptor signaling pathway (hsa04621)
- B cell receptor signaling pathway (hsa04662)

## Networks
- NLR signaling (nt06521)
- TCR/BCR signaling (nt06537)

## Parent group
- Cryopyrin associated periodic syndrome

## Classification
- Human diseases in ICD-11 classification > 04 Diseases of the immune system > Autoinflammatory disorders > 4A60  Monogenic autoinflammatory syndromes
- Pathway-based classification of diseases > Immune system > nt06521  NLR signaling
- Pathway-based classification of diseases > Immune system > nt06537  TCR/BCR signaling

## Cross-references
- ICD-11: 4A60.1
- MeSH: D056587 C567090
- OMIM: 120100 611762 614468 616115

## References
- Hoffman HM et al. Familial cold autoinflammatory syndrome: phenotype and genotype of an autosomal dominant periodic fever. J Allergy Clin Immunol 108:615-20 (2001) doi:10.1067/mai.2001.118790
- Gandhi C et al. Familial atypical cold urticaria: description of a new hereditary disease. J Allergy Clin Immunol 124:1245-50 (2009) doi:10.1016/j.jaci.2009.09.035
- Hoffman HM et al. Fine structure mapping of CIAS1: identification of an ancestral haplotype and a common FCAS mutation, L353P. Hum Genet 112:209-16 (2003) PMID:12522564 [FCAS1]
- Borghini S et al. Clinical presentation and pathogenesis of cold-induced autoinflammatory disease in a family with recurrence of an NLRP12 mutation. Arthritis Rheum 63:830-9 (2011) PMID:21360512 [FCAS2]
- Kitamura A et al. An inherited mutation in NLRC4 causes autoinflammation in human and mice. J Exp Med 211:2385-96 (2014) PMID:25385754 [FCAS4]
- Ombrello MJ et al. Cold urticaria, immunodeficiency, and autoimmunity related to PLCG2 deletions. N Engl J Med 366:330-8 (2012) PMID:22236196 [FCAS3]
